MNXR99353: Beta oxidation of long chain fatty acid

Reaction: NADH (MNXM10) + acetyl-CoA (MNXM1104266) + (5Z,8Z,11Z,14Z)-eicosatetraenoyl-CoA (MNXM1104493) + FADH2 (MNXM1105762) + 2 H(+) (MNXM1) + NADP(+) (MNXM5) = (4Z,7Z,10Z,13Z,16Z)-docosapentaenoyl-CoA (MNXM1106061) + FAD (MNXM1364149) + CoA (MNXM727276) + NADPH (MNXM738702) + NAD(+) (MNXM8) + H2O (WATER)
Mass and charge balanced.
Compounds:
- NADH (MNXM10; chebi:57945), C21H27N7O14P2, charge -2, SMILES NC(=O)C1=CN([C@@H]2O[C@H](COP(=O)([O-])OP(=O)([O-])OC[C@H]3O[C@@H](N4C=NC5=C4N=CN=C5N)[C@H](O)[C@@H]3O)[C@@H](O)[C@H]2O)C=CC1
- acetyl-CoA (MNXM1104266; chebi:57288), C23H34N7O17P3S, charge -4, SMILES CC(=O)SCCNC(=O)CCNC(=O)[C@H](O)C(C)(C)COP(=O)([O-])OP(=O)([O-])OC[C@H]1O[C@@H](N2C=NC3=C2N=CN=C3N)[C@H](O)[C@@H]1OP(=O)([O-])[O-]
- (5Z,8Z,11Z,14Z)-eicosatetraenoyl-CoA (MNXM1104493; chebi:57368), C41H62N7O17P3S, charge -4, SMILES CCCCC/C=C\C/C=C\C/C=C\C/C=C\CCCC(=O)SCCNC(=O)CCNC(=O)[C@H](O)C(C)(C)COP(=O)([O-])OP(=O)([O-])OC[C@H]1O[C@@H](N2C=NC3=C2N=CN=C3N)[C@H](O)[C@@H]1OP(=O)([O-])[O-]
- FADH2 (MNXM1105762; chebi:58307), C27H33N9O15P2, charge -2, SMILES CC1=CC2=C(C=C1C)N(C[C@H](O)[C@H](O)[C@H](O)COP(=O)([O-])OP(=O)([O-])OC[C@H]1O[C@@H](N3C=NC4=C3N=CN=C4N)[C@H](O)[C@@H]1O)C1=C(N2)C(=O)NC(=O)N1
- H(+) (MNXM1; mnx:PROTON), H, charge 1, SMILES [H+]
- NADP(+) (MNXM5; chebi:58349), C21H25N7O17P3, charge -3, SMILES NC(=O)C1=CC=C[N+]([C@@H]2O[C@H](COP(=O)([O-])OP(=O)([O-])OC[C@H]3O[C@@H](N4C=NC5=C4N=CN=C5N)[C@H](OP(=O)([O-])[O-])[C@@H]3O)[C@@H](O)[C@H]2O)=C1
- (4Z,7Z,10Z,13Z,16Z)-docosapentaenoyl-CoA (MNXM1106061; chebi:76368), C43H64N7O17P3S, charge -4, SMILES CCCCC/C=C\C/C=C\C/C=C\C/C=C\C/C=C\CCC(=O)SCCNC(=O)CCNC(=O)[C@H](O)C(C)(C)COP(=O)([O-])OP(=O)([O-])OC[C@H]1O[C@@H](N2C=NC3=C2N=CN=C3N)[C@H](O)[C@@H]1OP(=O)([O-])[O-]
- FAD (MNXM1364149; chebi:57692), C27H33N9O15P2, charge 0, SMILES CC1=CC2=C(C=C1C)N(C[C@H](O)[C@H](O)[C@H](O)COP(=O)(O)OP(=O)(O)OC[C@H]1O[C@@H](N3C=NC4=C3N=CN=C4N)[C@H](O)[C@@H]1O)C1=NC(=O)NC(=O)C1=N2
- CoA (MNXM727276; chebi:57287), C21H32N7O16P3S, charge -4, SMILES CC(C)(COP(=O)([O-])OP(=O)([O-])OC[C@H]1O[C@@H](N2C=NC3=C2N=CN=C3N)[C@H](O)[C@@H]1OP(=O)([O-])[O-])[C@@H](O)C(=O)NCCC(=O)NCCS
- NADPH (MNXM738702; chebi:57783), C21H26N7O17P3, charge -4, SMILES NC(=O)C1=CN([C@@H]2O[C@H](COP(=O)([O-])OP(=O)([O-])OC[C@H]3O[C@@H](N4C=NC5=C4N=CN=C5N)[C@H](OP(=O)([O-])[O-])[C@@H]3O)[C@@H](O)[C@H]2O)C=CC1
- NAD(+) (MNXM8; chebi:57540), C21H26N7O14P2, charge -1, SMILES NC(=O)C1=CC=C[N+]([C@@H]2O[C@H](COP(=O)([O-])OP(=O)([O-])OC[C@H]3O[C@@H](N4C=NC5=C4N=CN=C5N)[C@H](O)[C@@H]3O)[C@@H](O)[C@H]2O)=C1
- H2O (WATER; mnx:WATER), H2O, charge 0, SMILES [H]O[H]

The same reaction in each source database:
- BiGG FAOXC225_4Z_7Z_10Z_13Z_16Zm (Beta oxidation of long chain fatty acid): Acetyl-CoA + Flavin adenine dinucleotide reduced + Nicotinamide adenine dinucleotide - reduced + Nicotinamide adenine dinucleotide phosphate + C20:4-CoA = Coenzyme A + Flavin adenine dinucleotide oxidized + H2O H2O + Nicotinamide adenine dinucleotide + Nicotinamide adenine dinucleotide phosphate - reduced + Docosa-4,7,10,13,16-pentaenoyl coenzyme A
